Disease: Balantidiasis
KEGG disease H01087
Also called: Balantidial dysentery
Category: Parasitic infectious disease

Balantidiasis is a zoonotic disease caused by protozoan Balantidium coli, which is acquired by humans via the fecal-oral route from the natural reservoir, pigs. Humans may remain asymptomatic or may develop dysentery due to the ulcerations in the colon. Balantidiasis is mostly restricted to tropical/subtropical regions where people live in close proximity to their livestock.

[Pathogens]
Balantidium coli

[Classification]
Human diseases in ICD-11 classification > 01 Certain infectious or parasitic diseases > Gastroenteritis or colitis of infectious origin > Protozoal intestinal infections > 1A30  Infections due to Balantidium coli
Genome-based classification of infectious diseases > Parasitic infections (protists) > Infections caused by Alveolates

[Cross-references]
ICD-11: 1A30
MeSH: D001447

[References]
Schuster FL and Ramirez-Avila L. Current world status of Balantidium coli. Clin Microbiol Rev 21:626-38 (2008) doi:10.1128/CMR.00021-08
Schuster FL and Visvesvara GS. Amebae and ciliated protozoa as causal agents of waterborne zoonotic disease. Vet Parasitol 126:91-120 (2004) doi:10.1016/j.vetpar.2004.09.019
Karanis P et al. Waterborne transmission of protozoan parasites: a worldwide review of outbreaks and lessons learnt. J Water Health 5:1-38 (2007) doi:10.2166/wh.2006.002
